Riboflavin biosynthesis in Staphylococcus aureus (strain Mu50 / ATCC 700699)

Class: Cofactor biosynthesis

Sub-pathway: 2-hydroxy-3-oxobutyl phosphate from D-ribulose 5-phosphate
Step 1 of 1: Riboflavin biosynthesis protein RibBA, gene ribBA (SAV1769), UniProt Q99TA0, EC 4.1.99.12, 3.5.4.25
  D-ribulose 5-phosphate = (2S)-2-hydroxy-3-oxobutyl phosphate + formate + H(+) [RHEA:18457]
  GTP + 4 H2O = 2,5-diamino-6-hydroxy-4-(5-phosphoribosylamino)-pyrimidine + formate + 2 phosphate + 3 H(+) [RHEA:23704]
  Cofactors: Mg(2+), Mn(2+), Zn(2+)
  Function: Catalyzes the conversion of D-ribulose 5-phosphate to formate and 3,4-dihydroxy-2-butanone 4-phosphate.
  Function: Catalyzes the conversion of GTP to 2,5-diamino-6-ribosylamino-4(3H)-pyrimidinone 5'-phosphate (DARP), formate and pyrophosphate.
  Evidence for the pathway: by sequence model

Sub-pathway: 5-amino-6-(D-ribitylamino)uracil from GTP
Step 1 of 4: Riboflavin biosynthesis protein RibBA, gene ribBA (SAV1769), UniProt Q99TA0, EC 4.1.99.12, 3.5.4.25
  D-ribulose 5-phosphate = (2S)-2-hydroxy-3-oxobutyl phosphate + formate + H(+) [RHEA:18457]
  GTP + 4 H2O = 2,5-diamino-6-hydroxy-4-(5-phosphoribosylamino)-pyrimidine + formate + 2 phosphate + 3 H(+) [RHEA:23704]
  Cofactors: Mg(2+), Mn(2+), Zn(2+)
  Evidence for the pathway: by sequence model

Sub-pathway: riboflavin from 2-hydroxy-3-oxobutyl phosphate and 5-amino-6-(D-ribitylamino)uracil
Step 1 of 2: 6,7-dimethyl-8-ribityllumazine synthase, gene ribH (SAV1767), UniProt P61595, EC 2.5.1.78
  (2S)-2-hydroxy-3-oxobutyl phosphate + 5-amino-6-(D-ribitylamino)uracil = 6,7-dimethyl-8-(1-D-ribityl)lumazine + phosphate + 2 H2O + H(+) [RHEA:26152]
  Function: Catalyzes the formation of 6,7-dimethyl-8-ribityllumazine by condensation of 5-amino-6-(D-ribitylamino)uracil with 3,4-dihydroxy-2-butanone 4-phosphate. This is the penultimate step in the biosynthesis of riboflavin.
  Evidence for the pathway: by sequence model
